# bumetanide
Type: synthetic organic, approved drug

Targets:
- Basolateral Na-K-Cl symporter [SLC12A2] (inhibitor, inhibition, non-selective; pIC50 5.6; human; PMID 11882915)
- GPR35 [GPR35] (agonist; pEC50 5.0-5.5; human; PMID 22236570)
- Kidney-specific Na-K-Cl symporter [SLC12A1] (inhibitor, inhibition, non-selective; pIC50 6.5; human; PMID 11882915)